LPO
goat, PhosphoSitePlus regulatory sites

Protein type: EC 1.11.1.7; Oxidoreductase; Secreted; Secreted, signal peptide
UniProt: ABN41562

Modified sites with a known effect (1):
- S315 phosphorylation: LVYGSEPsLASRLRN | domain An_peroxidase | function: enzymatic activity, induced | note: facilitates calcium ion binding | PMID 18191143
